hells (ZFIN:ZDB-GENE-030131-9923)
Organism: Danio rerio
Type: Gene Ontology causal activity model

Annotated activities:
- hells acts causally upstream of or within chromosomal DNA methylation maintenance following DNA replication [PMID 26491684]